Glucuronidation
Organism: Homo sapiens. WikiPathways WP698.
Classified as: glucuronidation conjugation pathway

Metabolism of xenobiotic compounds consists of phase I and a phase II biotransformation reactions, being compound modification and conjugation reactions respectively. In phase I biotransformation, the compound is modificated via oxidation, reduction, hydrolysis, or other minor reactions, to reveal a reactive group to which a conjugation molecule can react to. In phase II, a small conjugation molecule reacts with the phase I modified molecule, producing a much more water-soluble molecule that can be excreted more easily.
Glucuronidation is a phase II biotransformation reaction in which glucuronide acts as a conjugation molecule and binds to a substrate via the catalysis of glucuronosyltransferases. First, in a series of reactions the cosubstrate uridine diphosphate glucuronic acid (UDPGA) is formed. The glucuronosyltransferases (UGTs) then catalyze the transfer of glucuronic acid from UDPGA to a substrate resulting in a glucuronidated substrate and leaving uridine 5'-diphosphate. UGTs are a very broad and divers group of enzymes and count as the most significant  group of conjugation enzymes in xenobiotic metabolism, qualitatively because glucuronic acid can be coupled to a large diversity of functional groups and quantitatively because of the large and divers number of substrates that are formed.

Proteins on this pathway have targeted assays available via the CPTAC Assay Portal

Steps of the pathway:
- Substrate leads to Substrate-glucoronide (catalysed by (UGT2B17, UGT1A4, UGT1A8, UGT2A3, UGT1A6, UGT2B15, UGT2B4, UGT2B10, UGT1A10, UGT1A5, UGT2A1, UGT1A1, UGT1A9, UGT2B28, UGT2A2, UGT2B7, UGT2B11, UGT1A3, UGT1A7))
- D-Glucose leads to Glucose 6-phosphate
- Glucose 6-phosphate <-> Glucose 1-phosphate (catalysed by (PGM3, PGM5, PGM2, PGM1))
- Glucose 1-phosphate leads to Uridine diphosphate glucose (catalysed by UGP2)
- Uridine diphosphate glucose leads to Uridine diphosphate glucuronic acid (catalysed by UGDH; PMID 19244115)
- Uridine diphosphate glucuronic acid leads to Uridine 5'-diphosphate
- (NAD, Water) leads to (2H+, NADH)
- Adenosine triphosphate leads to Adenosine 3',5'-diphosphate (catalysed by HK1)
- Uridine triphosphate leads to Phosphate

Gene products (26): UGP2, PGM3, PGM5, PGM2, HK1, UGDH, PGM1, UGT2B17, UGT1A4, UGT1A8, UGT2A3, UGT1A6, UGT2B15, UGT2B4, UGT2B10, UGT1A10, UGT1A5, UGT2A1, UGT1A1, UGT1A9, UGT2B28, UGT2A2, UGT2B7, UGT2B11, UGT1A3, UGT1A7

Small molecules: Adenosine 3',5'-diphosphate (HMDB0000061), 2H+ (CHEBI:15378), Glucose 6-phosphate (HMDB0001401), Uridine 5'-diphosphate (HMDB0000295), NAD (HMDB0000902), Water (HMDB0002111), Adenosine triphosphate (HMDB0000538), NADH (HMDB0001487), Uridine diphosphate glucose (HMDB0000286), Phosphate (HMDB0001429), Glucose 1-phosphate (HMDB0001586), Uridine diphosphate glucuronic acid (HMDB0000935), Uridine triphosphate (HMDB0000285), D-Glucose (HMDB0000122)

References:
- Wei Q et al. (2009) Androgen-stimulated UDP-glucose dehydrogenase expression limits prostate androgen availability without impacting hyaluronan levels. Cancer Res. PMID 19244115
- Testa B et al. (2008) The biochemistry of drug metabolism--an introduction: part 4. reactions of conjugation and their enzymes. Chem Biodivers. PMID 19035562